A biochemical reaction

Equation:
Raucaffrinoline + NADP+ <=> Perakine + NADPH + H+

Compounds:
NADPH (C00005, C21H30N7O17P3)
NADP+ (C00006, C21H29N7O17P3)
H+ (C00080, H)
Raucaffrinoline (C19931)
Perakine (C19932, C21H22N2O3)

Substrate-product pairs:
NADPH / NADP+ (RC00001)
Raucaffrinoline / Perakine (RC00450)

Name of this reaction: raucaffrinoline:NADP+ oxidoreductase
KEGG reaction R09806

Enzymes:
perakine reductase (EC 1.1.1.317)

Cross-references:
RHEA: 31678
